A lipid-related gene of Saccharomyces cerevisiae S288c (LIPID MAPS Proteome Database).

Function: Membrane bound hemoprotein which function as an electron carrier for several membrane bound oxygenases. It plays a role in fatty-acid desaturation and is also involved in several steps of the sterol biosynthesis pathway, particularly in the 4- demethylation of the 4,4'-dimethyl zymosterol.
Similarity: Belongs to the cytochrome b5 family
Similarity: Belongs to the cytochrome b5 family. {ECO:0000305}.
Similarity: Contains 1 cytochrome b5 heme-binding domain
Similarity: Contains 1 cytochrome b5 heme-binding domain. {ECO:0000255 PROSITE-ProRule:PRU00279}.
Subcellular Location: Endoplasmic reticulum membrane {ECO:0000250}; Single-pass membrane protein ; Cytoplasmic side {ECO:0000250}. Microsome membrane ; Single-pass membrane protein ; Cytoplasmic side .
Subcellular Location: Endoplasmic reticulum membrane {ECO:0000250}; Single-pass membrane protein {ECO:0000250}; Cytoplasmic side {ECO:0000250}. Microsome membrane {ECO:0000250}; Single-pass membrane protein {ECO:0000250}; Cytoplasmic side {ECO:0000250}.
Reactome pathways: Defective AMN causes hereditary megaloblastic anemia 1; Defective BTD causes biotidinase deficiency; Defective CD320 causes methylmalonic aciduria; Defective CUBN causes hereditary megaloblastic anemia 1; Defective GIF causes intrinsic factor deficiency; Defective HLCS causes multiple carboxylase deficiency; Defective LMBRD1 causes methylmalonic aciduria and homocystinuria type cblF; Defective MMAA causes methylmalonic aciduria type cblA; Defective MMAB causes methylmalonic aciduria type cblB; Defective MMACHC causes methylmalonic aciduria and homocystinuria type cblC; Defective MMADHC causes methylmalonic aciduria and homocystinuria type cblD; Defective MTR causes methylmalonic aciduria and homocystinuria type cblG; Defective MTRR causes methylmalonic aciduria and homocystinuria type cblE; Defective MUT causes methylmalonic aciduria mut type; Defective TCN2 causes hereditary megaloblastic anemia; Defects in biotin (Btn) metabolism; Defects in cobalamin (B12) metabolism; Defects in vitamin and cofactor metabolism; Disease; Metabolism; Metabolism of vitamins and cofactors; Metabolism of water-soluble vitamins and cofactors; Vitamin C (ascorbate) metabolism
GO function: electron carrier activity (IDA); heme binding (IEA); metal ion binding (IEA)
GO process: oxidation-reduction process (IEA); sterol biosynthetic process (IDA)
GO component: endoplasmic reticulum membrane (IDA); integral component of membrane (IEA)
Domains: Cytochrome b5, heme-binding site; Cytochrome b5-like heme/steroid binding domain

The entry described above is CYB5, Cyb5p (Saccharomyces cerevisiae S288c).